MNXR192551: TRANS-RXNAVI-26433.ce.brachyexp.CPD-10723_CPD-10723

Reaction: alpha-D-fructose (MNXM1105811) [side 1] = alpha-D-fructose (MNXM1105811) [side 2]
Mass and charge balanced. Transport between compartments.
Compounds:
- alpha-D-fructose (MNXM1105811; chebi:37720), C6H12O6, charge 0, SMILES OC[C@H]1O[C@@](O)(CO)[C@@H](O)[C@@H]1O

The same reaction in each source database:
- ModelSEED rxn29391 (TRANS-RXNAVI-26433.ce.brachyexp.CPD-10723_CPD-10723): alpha-D-fructofuranose [outside] = alpha-D-fructofuranose [inside]
